Left side:
- wedelolactone [wedelolactone(1-)]: CHEBI:747551; formula C16H9O7, charge -1
- ATP [ATP(4−)]: CHEBI:30616; formula C10H12N5O13P3, charge -4; SMILES Nc1ncnc2c1ncn2[C@@H]1O[C@H](COP(=O)([O-])OP(=O)([O-])OP(=O)([O-])[O-])[C@@H](O)[C@H]1O
- H2O [water]: CHEBI:15377; formula H2O, charge 0; SMILES O
Right side:
- wedelolactone 4'-O-phosphate [wedelolactone 4'-O-phosphate(3-)]: CHEBI:747553; formula C16H8O10P, charge -3
- AMP [adenosine 5'-monophosphate(2−)]: CHEBI:456215; formula C10H12N5O7P, charge -2; SMILES Nc1ncnc2c1ncn2[C@@H]1O[C@H](COP(=O)([O-])[O-])[C@@H](O)[C@H]1O
- phosphate [hydrogenphosphate]: CHEBI:43474; formula HO4P, charge -2; SMILES O=P([O-])([O-])O
- 2 x H(+) [hydron]: CHEBI:15378; formula H, charge 1; SMILES [H+]
Status: approved, chemically balanced.

These participants make up RHEA:88059: wedelolactone + ATP + H2O = wedelolactone 4'-O-phosphate + AMP + phosphate + 2 H(+)
Comment: Published in: Hsu, C., Tsai, H.Y., Chen, S.D., Chang, C.F. and Su, N.W. Molecular insights into a promiscuous dikinase catalyzing monophosphorylation of structurally diverse natural polyphenols. ACS Catalysis 15 (2025) 13179–13191. DOI:10.1021/acscatal.5c03147
